Iron-sulfur cluster assembly, impaired leads to Proteostasis, impaired
Key event relationship 3578, AOP-Wiki
Upstream event: Iron-sulfur cluster assembly, impaired
Downstream event: Proteostasis, impaired

Part of:
- Increase of intracellular copper leading to cuproptosis via interference with energy metabolism (AOP 590)